Organism: Rattus norvegicus
Source: PhosphoSitePlus kinase-substrate dataset
Notation: residue and position, then seven residues on each side, with modifiable residues in lower case

Substrates (1):
- Nfe2l2 (NFE2 like bZIP transcription factor 2): S40 SREVFDFsQRQKDYE (in vivo and in vitro, human kinase)

Kinase: Plk2 (polo-like kinase 2)
